Candidate Homo sapiens genes, from OCR of the figure and alias matching: PTAFR, PI3, PDK1

Caption: A summary of the ligand-mediated control of TRP53 expression via the PI3 kinase/AKT/MDM2 pathway. The points of action of the pharmacological inhibitors and genetically modified lines used in this study are shown in italics in shaded boxes. The symbol “?” indicates interactions that have not yet been demonstrated to occur in the early embryo.
Paper: Preimplantation Embryo Development in the Mouse Requires the Latency of TRP53 Expression, Which Is Induced by a Ligand-Activated PI3 Kinase/AKT/MDM2-Mediated Signaling Pathway. X.L. Jin, et al. Biol Reprod. 2009 Feb;80(2):286-294. PMC2804818, FIG. 5
Pathway figure: A summary of the ligand-mediated control of TRP53 expression via the PI3 kinase/AKT/MDM2 pathway
